Pathway: L-leucine biosynthesis
Organism: Saccharolobus islandicus (strain M.16.4 / Kamchatka #3) (Sulfolobus islandicus)

Class: Amino-acid biosynthesis

Sub-pathway: L-leucine from 3-methyl-2-oxobutanoate
Step 2 of 4: 3-isopropylmalate dehydratase small subunit, gene leuD (M164_0276), UniProt C4KKU5, EC 4.2.1.33
  (2R,3S)-3-isopropylmalate = (2S)-2-isopropylmalate [RHEA:32287]
  Evidence for the pathway: by sequence model
